Simplified glucosinolate biosynthetic pathway illustrating the power and limitations of integrated transcriptomics and metabolomics for identifying specialized metabolic pathways
The ease and complexity of identifying and using specialized metabolites for crop engineering. Anna Jo Muhich, et al. Emerg Top Life Sci. 2022 Apr 13;6(2):153-162. PMC9023015, F1

The simplified pathway uses tryptophan as a precursor and generates two stable glucosinolate products using several genes and enzymes. Enzymes A and B are directly involved in the production of the first stable product. Enzyme C must be activated by Enzyme D (a kinase) before it can also contribute to the pathway. As a result, Genes A, B, and C are detected in the co-expression network, but Gene C* is not detected because the enzyme isn't generated directly from a transcript. Gene D encoding the kinase may also not be reliably detected in the co-expression network. Enzyme E is directly involved in a final functional modification of stable product 1 to form stable product 2, so it also may not reliably co-express at the same time as the other biosynthetic genes. Metabolic profiles reveal both stable glucosinolate products in addition to the precursor molecule.
